1,6-anhydro-N-acetylmuramate degradation in Prochlorococcus marinus (strain SARG / CCMP1375 / SS120)

Class: Amino-sugar metabolism

Member: Anhydro-N-acetylmuramic acid kinase, gene anmK (Pro_0100), UniProt Q7VEB3, EC 2.7.1.170
  1,6-anhydro-N-acetyl-beta-muramate + ATP + H2O = N-acetyl-D-muramate 6-phosphate + ADP + H(+) [RHEA:24952]
  Function: Catalyzes the specific phosphorylation of 1,6-anhydro-N-acetylmuramic acid (anhMurNAc) with the simultaneous cleavage of the 1,6-anhydro ring, generating MurNAc-6-P. Is required for the utilization of anhMurNAc either imported from the medium or derived from its own cell wall murein, and thus plays a role in cell wall recycling.
  Evidence for the pathway: by sequence model
